Reaction: 2 H(+) + glycine betaine + pyrroloquinoline quinol = betaine aldehyde + pyrroloquinoline quinone + H2O
Mass and charge balanced.
Compounds:
- H(+) (MNXM1; mnx:PROTON), H, charge 1, SMILES [H+]
- glycine betaine (MNXM289; chebi:17750), C5H11NO2, charge 0, SMILES C[N+](C)(C)CC(=O)[O-]
- pyrroloquinoline quinol (MNXM765; chebi:77660), C14H4N2O8, charge -4, SMILES O=C([O-])C1=CC2=C(O)C([O-])=C3N=C(C(=O)[O-])C=C(C(=O)[O-])C3=C2N1
- betaine aldehyde (MNXM457; chebi:15710), C5H12NO, charge 1, SMILES C[N+](C)(C)CC=O
- pyrroloquinoline quinone (MNXM601; chebi:58442), C14H3N2O8, charge -3, SMILES O=C([O-])C1=CC2=C(N1)C1=C(N=C(C(=O)[O-])C=C1C(=O)[O-])C(=O)C2=O
- H2O (WATER; mnx:WATER), H2O, charge 0, SMILES [H]O[H]

The same reaction in each source database:
- ModelSEED: H2O + Pyrroloquinoline-quinone + Betaine aldehyde = H+ + BET + PQQH2

Names: Choline 1-oxidoreductase; choline dehydrogenase
EC numbers: 1.1.99.1 (choline dehydrogenase)
Source identifiers: ModelSEED rxn11931
MetaNetX MNXR136758
